alcohol-forming fatty acyl-CoA reductase (NADPH)
EC 1.2.1.84
Class: Oxidoreductases > Acting on the aldehyde or oxo group of donors > With NAD+ or NADP+ as acceptor
Systematic name: NADPH:long-chain acyl-CoA reductase
Also called: FAR (gene name); long-chain acyl-CoA:NADPH reductase

[Reaction]
a long-chain acyl-CoA + 2 NADPH + 2 H+ = a long-chain alcohol + 2 NADP+ + CoA

[Reactions in KEGG]
Long-chain acyl-CoA + 2 NADPH + 2 H+ <=> Primary alcohol + 2 NADP+ + CoA (R09470)
Long-chain acyl-CoA + 2 NADPH + 2 H+ <=> Long-chain alcohol + 2 NADP+ + CoA (R10104)

[Substrates]
long-chain acyl-CoA; NADPH; H+

[Products]
long-chain alcohol; NADP+; CoA

[Pathways]
Cutin, suberine and wax biosynthesis (map00073)
Biosynthesis of secondary metabolites (map01110)

[Comment]
The enzyme has a wide distribution and is found in bacteria, plants, fungi, and animals. The alcohol is formed by a four-electron reduction of fatty acyl-CoA. Although the reaction proceeds through an aldehyde intermediate, a free aldehyde is not released. Enzymes from different sources vary in their chain-length preference. cf. EC 1.2.1.108, alcohol-forming fatty acyl-CoA reductase (NADH).

[Orthologs]
alcohol-forming fatty acyl-CoA reductase (acrB, K28138)
alcohol-forming fatty acyl-CoA reductase (FAR, K13356): human FAR2, FAR1; Arabidopsis MS2, FAR4, FAR5, FAR8, FAR6, CER4, FAR7, FAR1
alcohol-forming fatty acyl-CoA reductase (fcrA, K28139)

[History]
EC 1.2.1.84 created 2012, modified 2025

[References]
Metz JG et al. Purification of a jojoba embryo fatty acyl-coenzyme A reductase and expression of its cDNA in high erucic acid rapeseed. Plant Physiol 122:635-44 (2000) PMID:10712526
Cheng JB and Russell DW. Mammalian wax biosynthesis. I. Identification of two fatty acyl-Coenzyme A reductases with different substrate specificities and tissue distributions. J Biol Chem 279:37789-97 (2004) PMID:15220348
Doan TT et al. Functional expression of five Arabidopsis fatty acyl-CoA reductase genes in Escherichia coli. J Plant Physiol 166:787-96 (2009) PMID:19062129
Moto K et al. Pheromone gland-specific fatty-acyl reductase of the silkmoth, Bombyx mori. Proc Natl Acad Sci U S A 100:9156-61 (2003) PMID:12871998
